# HLA-DQB3
Organism: Homo sapiens

Receptors in cell-cell communication lists:
LAG3 (Lymphocyte activation gene 3 protein): listed by ICELLNET v2; Checkpoint: Lag3; PMID 26927206, 22437870